gardenoside
Drosophila melanogaster, Comparative Toxicogenomics Database, MeSH C056587

Gardenoside results in decreased expression of mRNA:
- CecA1, DptA (PMID 29329646)

Effects on cell and tissue processes:
- gardenoside inhibits the reaction [APP protein results in decreased cognition], in Brain (PMID 29329646)
- gardenoside inhibits the reaction [APP protein results in decreased innate immune response], in Brain (PMID 29329646)
